Effect of UPR-AGR2 signaling pathways on goblet cells during ETEC infection
New insights into the unfolded protein response (UPR)-anterior gradient 2 (AGR2) pathway in the regulation of intestinal barrier function in weaned piglets. Feng Zhang, et al. Anim Nutr. 2023 Dec;15(NA):NA. PMC10685161, F3

Potential effect of UPR-AGR2 signaling pathways on goblet cells during ETEC infection. Compared with the normal intestinal environment (A), during ETEC infection (B), the most significant changes were the decreased secretion of mucin and reduced numbers of goblet cells. The UPR-AGR2 signaling pathway could be the chief regulator of these changes during ETEC infection in the intestines of weaned piglets. AGR2 = anterior gradient 2; ETEC = enterotoxigenic Escherichia coli; EGFR = epidermal growth factor receptor; MUC2 = mucin 2; UPR = unfolded protein response.

Text mining of the figure suggests these Homo sapiens genes: MUC2, AGR2, EGFR
